Enzyme: Deleted entry
EC 1.4.3.6
Class: Oxidoreductases > Acting on the CH-NH2 group of donors > With oxygen as acceptor

Comment
- Deleted entry: amine oxidase (copper-containing). This was classified on the basis of cofactor content rather than reaction catalysed and is now known to contain two distinct enzyme activities. It has been replaced by two enzymes, EC 1.4.3.21 (primary-amine oxidase) and EC 1.4.3.22 (diamine oxidase) (EC 1.4.3.6 created 1961, modified 1983, modified 1989, deleted 2008) Structures PDB: 1A2V  1AV4  1AVK  1AVL  1D6U  1D6Y  1D6Z  1EKM  1IQX  1IQY 1IU7  1IVU  1IVV  1IVW  1IVX  1KSI  1LVN  1OAC  1PU4  1RJO 1SIH  1SII  1SPU  1TU5  1UI7  1UI8  1US1  1W2Z  1W4N  1W5Z 1W6C  1W6G  1WMN  1WMO  1WMP  2BT3  2C10  2C11  2CFD  2CFG 2CFK  2CFL  2CFW  2CG0  2CG1  2CWT  2CWU  2CWV  2D1W  2E2T 2E2U  2E2V  2OOV  2OQE  2PNC  2WGQ  2YX9  2ZL8
